Organism: Saccharomyces cerevisiae S288C
Source: Gene Ontology annotations (SGD)

Targets (1):
- RAD4 (S000000964), Rad4p: target of ubiquitin-protein transferase activity, direct assay, during or as part of cellular response to UV, PMID 16675952

Protein: ELC1
Regulator gene: S000005967, elongin C
